16 reactions in ModelSEED biochemistry, ordered through shared intermediates.

1. rxn00330 | acetyl-CoA:glyoxylate C-acetyltransferase (thioester-hydrolysing, carboxymethyl-forming) | CoA + H+ + L-Malate <=> H2O + Acetyl-CoA + Glyoxalate | EC 2.3.3.9, 4.1.3.2; dG'0 8.1 +/- 0.5 kcal/mol (eQuilibrator)
2. rxn25271 | RXN-8961.c | (2R,3S)-beta-methylmalyl-CoA <=> Glyoxalate + Propionyl-CoA
3. rxn42517 | propionyl-CoA oxidase | O2 + Propionyl-CoA => H2O2 + Acrylyl-CoA
4. rxn43157 | unnamed reaction | NADP + L-methylmalonyl-CoA <=> NADPH + CO2 + Acrylyl-CoA | EC 1.3.1.85
5. rxn00602 | (R)-Methylmalonyl-CoA CoA-carbonylmutase | L-methylmalonyl-CoA <=> Succinyl-CoA | EC 5.4.99.2; dG'0 -1.8 +/- 0.1 kcal/mol (openTECR)
6. rxn16140 | succinate-semialdehyde:NADP+ oxidoreductase (CoA-acylating) | NADPH + H+ + Succinyl-CoA <=> NADP + CoA + 4-Oxobutanoate | EC 1.2.1.76; dG'0 2.0 +/- 0.7 kcal/mol (eQuilibrator)
7. rxn16141 | R09281 | NADP + 4-Hydroxybutanoate <=> NADPH + H+ + 4-Oxobutanoate | EC 1.1.1.-, 1.1.1.co, 1.2.1.16; dG'0 0.8 +/- 0.0 kcal/mol (openTECR)
8. rxn16150 | ethylmalonyl-CoA:NADP+ oxidoreductase (decarboxylating) | NADP + Ethylmalonyl-CoA <=> NADPH + CO2 + Crotonyl-CoA | EC 1.3.1.85
9. rxn43573 | unnamed reaction | 4-Hydroxybutyryl-CoA <=> H2O + Crotonyl-CoA | EC 4.2.1.120; dG'0 -1.7 +/- 0.6 kcal/mol (eQuilibrator)
10. rxn16825 | (2S)-ethylmalonyl-CoA epimerase | Ethylmalonyl-CoA <=> (2R)-Ethylmalonyl-CoA | EC 5.1.99.1; dG'0 0.0 +/- 0.0 kcal/mol (eQuilibrator)
11. rxn16151 | (2R)-ethylmalonyl-CoA CoA-carbonylmutase | (2R)-Ethylmalonyl-CoA <=> (2S)-Methylsuccinyl-CoA | EC 5.4.99.63; dG'0 -0.0 +/- 0.0 kcal/mol (eQuilibrator)
12. rxn43340 | unnamed reaction | O2 + (2S)-Methylsuccinyl-CoA => H2O2 + Mesaconyl-CoA | EC 1.3.3.M3
13. rxn25270 | RXN-8960.c | H2O + Mesaconyl-CoA <=> (2R,3S)-beta-methylmalyl-CoA | EC 4.2.1.148; dG'0 0.2 +/- 0.5 kcal/mol (eQuilibrator)
14. rxn25268 | RXN-8958.c | Ethylmalonyl-CoA <=> (2S)-Methylsuccinyl-CoA | dG'0 -0.0 +/- 0.0 kcal/mol (eQuilibrator)
15. rxn46479 | unnamed reaction | ATP + CoA + 4-Hydroxybutanoate <=> ADP + Phosphate + 4-Hydroxybutyryl-CoA | EC 6.2.1.x; dG'0 -0.3 +/- 1.5 kcal/mol (dGPredictor)
16. rxn03642 | 4-hydroxybutanoyl-CoA hydro-lyase | 4-Hydroxybutyryl-CoA <=> H2O + 3-Butenoyl-CoA | EC 4.2.1.120; dG'0 0.7 +/- 0.5 kcal/mol (eQuilibrator)

Name of this MetaCyc pathway: crotonyl-CoA/ethylmalonyl-CoA/hydroxybutyryl-CoA cycle (engineered)
Classes: CO2 Fixation; C1 Compound Utilization and Assimilation; Degradation/Utilization/Assimilation